# nhr-2, Protein NHR-2 (Caenorhabditis elegans)

Lipid-related gene in the LIPID MAPS Proteome Database (LMP008091). Gene ID 172251. UniProt Q10902.

Synonyms: CELE_C32F10.6
Alternate names: Protein NHR-2
Function: Orphan nuclear receptor.
Similarity: Belongs to the nuclear hormone receptor family. {ECO:0000305}.
Similarity: Contains 1 nuclear receptor DNA-binding domain. {ECO:0000255 PROSITE-ProRule:PRU00407}.
Subcellular Location: Nucleus {ECO:0000255 PROSITE- ProRule:PRU00407}.
Reactome pathways: BMAL1:CLOCK,NPAS2 activates circadian gene expression; Circadian Clock; PPARA activates gene expression; Regulation of lipid metabolism by Peroxisome proliferator-activated receptor alpha (PPARalpha)
GO function: sequence-specific DNA binding (IEA); sequence-specific DNA binding transcription factor activity (IEA); steroid hormone receptor activity (IEA); zinc ion binding (IEA)
GO process: transcription, DNA-templated (IEA)
GO component: nucleus (IDA)
Domains: Nuclear hormone receptor, ligand-binding; Zinc finger, NHR/GATA-type; Zinc finger, nuclear hormone receptor-type